Pathway figure: Tailoring cancer immunotherapeutics based on tumor microenvironment immune types (TMITs)
Paper: Genomic Analysis of Tumor Microenvironment Immune Types across 14 Solid Cancer Types: Immunotherapeutic Implications. Yu-Pei Chen, et al. Theranostics. 2017;7(14):3585-3594. PMC5596445, F5

Caption: Tailoring cancer immunotherapeutics based on tumor microenvironment immune types (TMITs). The tumor microenvironment has been categorized into four different types based on the expression of PD-L1, and CD8A/CYT: type I (adaptive immune resistance), type II (immunologic ignorance), type III (oncogenic pathway activation), and type IV (immunologic tolerance). The proposed four TMITs are simplistic, but can help us to tailor the most suitable immunotherapeutic strategies. APC, antigen presenting cell; CTL, cytotoxic lymphocyte; IFN, interferon; M2, M2 macrophage; MDSC, myeloid-derived suppressor cell; Th1, T helper 1; Treg, regulatory T cell.
